L-carnitine biosynthesis

5 reactions in ModelSEED biochemistry, ordered through shared intermediates.

1. 4-Trimethylammoniobutanal:NAD+ 1-oxidoreductase (rxn02350): H2O + NAD + 4-Trimethylammoniobutanal => NADH + 2 H+ + gamma-butyrobetaine. EC 1.2.1.3, 1.2.1.47; dG'0 -8.2 +/- 0.4 kcal/mol (eQuilibrator)
2. 4-Trimethylammoniobutanoate,2-oxoglutarate:oxygen oxidoreductase (3-hydroxylating) (rxn01727): O2 + 2-Oxoglutarate + gamma-butyrobetaine => CO2 + Succinate + Carnitine. EC 1.14.11.1
3. R03284 (rxn02351): Glycine + 4-Trimethylammoniobutanal <=> 3-Hydroxy-N6,N6,N6-trimethyl-L-lysine. EC 4.1.2.-; dG'0 -0.1 +/- 0.5 kcal/mol (eQuilibrator)
4. N6,N6,N6-Trimethyl-L-lysine,2-oxoglutarate:oxygen oxidoreductase (3-hydroxylating) (rxn02469): O2 + 2-Oxoglutarate + N6,N6,N6-Trimethyl-L-lysine => CO2 + Succinate + 3-Hydroxy-N6,N6,N6-trimethyl-L-lysine. EC 1.14.11.8
5. unnamed reaction (rxn42278): O2 + 2-Oxoglutarate + N6,N6,N6-Trimethyl-L-lysine => CO2 + Succinate. EC 1.14.11.8

Classes: Metabolic Regulator Biosynthesis